MNXR164673: reaction in the MetaNetX namespace

Reaction: 2 a reduced ferredoxin [iron-sulfur] cluster (MNXM169) + 2 H(+) (MNXM1) + O2 (MNXM735438) + deoxyspectinabilin (MNXM746884) = 2 an oxidized ferredoxin [iron-sulfur] cluster (MNXM178) + (7R)-7-hydroxydeoxyspectinabilin (MNXM819231) + H2O (WATER)
Mass and charge balanced.
Compounds:
- a reduced ferredoxin [iron-sulfur] cluster (MNXM169; metacycM:Reduced-ferredoxins), Fe2S2*8, charge 1, SMILES [*][*][Fe+2]1([*][*])[S-2][Fe+3]([*][*])([*][*])[S-2]1
- H(+) (MNXM1; mnx:PROTON), H, charge 1, SMILES [H+]
- O2 (MNXM735438; chebi:15379), O2, charge 0, SMILES O=O
- deoxyspectinabilin (MNXM746884; chebi:142843), C28H33NO5, charge 0, SMILES COC1=C(C)C(=O)C(C)=C(CC/C(C)=C/C(C)=C/C(C)=C/C(C)=C/C2=CC=C([N+](=O)[O-])C=C2)O1
- an oxidized ferredoxin [iron-sulfur] cluster (MNXM178; metacycM:Oxidized-ferredoxins), Fe2S2*8, charge 2, SMILES [*][*][Fe+3]1([*][*])[S-2][Fe+3]([*][*])([*][*])[S-2]1
- (7R)-7-hydroxydeoxyspectinabilin (MNXM819231; chebi:225348), C28H33NO6, charge 0, SMILES COC1=C(C)C(=O)C(C)=C([C@H](O)C/C(C)=C/C(C)=C/C(C)=C/C(C)=C/C2=CC=C([N+](=O)[O-])C=C2)O1
- H2O (WATER; mnx:WATER), H2O, charge 0, SMILES [H]O[H]

The same reaction in each source database:
- MetaCyc RXN-20239: deoxyspectinabilin + dioxygen + 2 a reduced ferredoxin [iron-sulfur] cluster + 2 H+ => (7R)-7-hydroxydeoxyspectinabilin + H2O + 2 an oxidized ferredoxin [iron-sulfur] cluster
